Possible Homo sapiens genes, matched automatically to the figure's text: AKT1, AKT2, AKT3, MRE11, NBN, RAD50, WDCP, EPHB2, MAPK1, MAPK3, CASP1, CASP2, CASP4, CASP5, CASP6, CASP8, CASP9, CASP10, CASP12, CASP14, CASP3, CASP7, MMP1, MMP2, TIMP1

Caption: Proposed mechanistic model of the synergistic anticancer effects of sitagliptin and doxorubicin in HeLa cells. Sitagliptin treatment leads to transcriptional downregulation of Akt and ERK mRNA, resulting in decreased expression of MMP-1/2 and TIMP-1/2, which collectively suppress cell migration and invasion. Doxorubicin induces reactive oxygen species (ROS) generation, triggering caspase-8/9 activation and subsequent apoptosis. In parallel, doxorubicin also contributes to ERK mRNA downregulation, consistent with qRT-PCR findings. The combination of sitagliptin and doxorubicin produces a synergistic anticancer effect (CI < 1), amplifying apoptotic signaling and anti-metastatic outcomes. This model is based on transcriptional and functional data obtained in the present study and illustrates the integrated pathways underlying migration/invasion inhibition and metastasis suppression
Paper: Sitagliptin Potentiates the Anticancer Activity of Doxorubicin Through ROS-Driven Apoptosis and MMP/TIMP Regulation in HeLa Cells. Aşkın Evren Güler, et al. Pharmaceutics. 2026 Jan;18(1). PMC12845180, F13
Pathway figure: Proposed mechanistic model of the synergistic anticancer effects of sitagliptin and doxorubicin in HeLa cells
